tal2 (ZFIN:ZDB-GENE-040115-1)
Organism: Danio rerio
Type: Gene Ontology causal activity model

Annotated activities:
- tal2 acts causally upstream of or within ventral spinal cord interneuron differentiation [PMID 20610488]
- tal2 acts causally upstream of or within brain development [PMID 14678833]